Limk2 (LIM domain kinase 2)
Rattus norvegicus, PhosphoSitePlus kinase-substrate dataset

Notation: residue and position, then seven residues on each side, with modifiable residues in lower case

Substrates (1):
- Cfl1 (cofilin 1): S3 _____MAsGVAVsDG (in vitro, human kinase)
